Compound: 1-(beta-D-Ribofuranosyl)-1,4-dihydronicotinamide
KEGG compound C15497
Also called: Reduced nicotinamide riboside

Properties
* Formula: C11H16N2O5
* Exact mass: 256.1059
* Mol weight: 256.25

Reactions
* 1-(beta-D-Ribofuranosyl)-1,4-dihydronicotinamide + Quinone <=> Nicotinamide-beta-riboside + Hydroquinone (R07361, EC 1.10.5.1)

Cross-references
* PubChem: 17396489
* ChEBI: 55458
* NIKKAJI: J529.379K
